Organism: Escherichia coli K-12 MG1655
General function: translation
Specific function: One of the primary rRNA binding proteins, it binds directly to 16S rRNA where it helps nucleate assembly of the platform of the 30S subunit by binding and bridging several RNA helices of the 16S rRNA.In the E.coli 70S ribosome it has been modeled (PubMed:12809609) to contact the 23S rRNA of the 50S subunit forming part of bridge B4. In the two 3.5 A resolved ribosome structures (PubMed:16272117) there are minor differences between side-chain conformations.

Gene Ontology
Function: cytosolic small ribosomal subunit; mRNA polyadenylation; rRNA binding; structural constituent of ribosome; translation

Protein: 30S ribosomal protein S15 (rpsO, b3165, UniProt P0ADZ4)